MNXR135978: Phospholipase A2 (phosphatidylglycerol, n-C18:1) (periplasm)

Reaction: Phosphatidylglycerol dioctadec-11-enoyl (MNXM162552) + H2O (WATER) = octadecenoate (MNXM65309) + 1-Acyl-sn-glycero-3-phosphoglycerol octadec-11-enoyl (MNXM6608)
Not balanced or not checked.
Compounds:
- Phosphatidylglycerol dioctadec-11-enoyl (MNXM162552; seedM:cpd15541)
- H2O (WATER; mnx:WATER), H2O, charge 0, SMILES [H]O[H]
- octadecenoate (MNXM65309; chebi:78049), CO2*, charge -1, SMILES [*]C(=O)[O-]
- 1-Acyl-sn-glycero-3-phosphoglycerol octadec-11-enoyl (MNXM6608; seedM:cpd15324)
EC numbers: 3.1.1.4 (phospholipase A2)

The same reaction in each source database:
- ModelSEED rxn09164 (Phospholipase A2 (phosphatidylglycerol, n-C18:1) (periplasm); PLIPA2G181pp; Phospholipase A2 (phosphatidylglycerol, n-C18:1)): H2O + Phosphatidylglycerol dioctadec-11-enoyl = H+ + octadecenoate + 1-Acyl-sn-glycero-3-phosphoglycerol octadec-11-enoyl
